EC 6.2.1.36: 3-hydroxypropionyl-CoA synthase

Reaction catalysed:
- 3-hydroxypropanoate + ATP + CoA = 3-hydroxypropanoyl-CoA + AMP + diphosphate
Other names: 3-hydroxypropionate--CoA ligase; 3-hydroxypropionyl-CoA synthetase (AMP-forming)
Comments:
- Catalyzes a step in the 3-hydroxypropanoate/4-hydroxybutyrate cycle, an autotrophic CO2 fixation pathway found in some thermoacidophilic archaea.
- The enzymes from Metallosphaera sedula and Sulfolobus tokodaii can also use propanoate, acrylate, acetate, and butanoate as substrates, and are thus different from EC 6.2.1.17, which does not accept acetate or butanoate.
Class: Ligases (EC 6.-.-.-) > Forming carbon-sulfur bonds (EC 6.2.-.-) > Acid--thiol ligases (EC 6.2.1.-)
Rhea reactions: 3-hydroxypropanoate + ATP + CoA = 3-hydroxypropanoyl-CoA + AMP + diphosphate (RHEA:26534)

Swiss-Prot proteins (2 in 2 organisms):
- Metallosphaera sedula (strain ATCC 51363 / DSM 5348 / JCM 9185 / NBRC 15509 / TH2): Msed_1456 (A4YGR1)
- Sulfurisphaera tokodaii (strain DSM 16993 / JCM 10545 / NBRC 100140 / 7) (Sulfolobus tokodaii): STK_07830 (Q973W5)
